MYF5
Organism: Homo sapiens

Complexes listed under this subunit:
1. MYF5 x2 [PDB; PDB:7z5i, PDB:7z5k]